# Fur regulon

Organism: Desulfohalobium retbaense DSM 5692
Source: RegPrecise 3
Regulator type: Transcription factor
Regulation mode: repressor
Size: 1 genes in 1 operons
Method: comparative genomics reconstruction; positions are relative to the first gene's start codon

Regulated operons:
- copA. Site: TTGATGTCCATATACAG at -179 (score 3.6). Genes: copA (Dret_1877): Lead, cadmium, zinc and mercury transporting ATPase (EC 3.6.3.3) (EC 3.6.3.5); Copper-translocating P-type ATPase (EC 3.6.3.4).

Biological process: Iron homeostasis
Effector: Iron ion, (Fe2+)
Regulator family: FUR
Regulog: Fur - Desulfovibrionales
